RFTN1, raftlin, lipid raft linker 1 (Homo sapiens)

Lipid-related gene in the LIPID MAPS Proteome Database (LMP005760). Gene ID 23180. UniProt Q14699.

Synonyms: PIB10; PIG9; RAFTLIN
Map Location: 3p24.3
Function: May play a pivotal role in the formation and/or maintenance of lipid rafts. May regulate B-cell antigen receptor- mediated signaling.
Similarity: Belongs to the raftlin family.
Subcellular Location: Cell membrane ; Lipid-anchor . Note=Associates with lipid rafts.
Tissue Specificity: Specifically expressed by B-cells (at protein level).
GO function: double-stranded RNA binding (IDA)
GO process: B cell receptor signaling pathway (IMP); dsRNA transport (IMP); growth (IMP); interleukin-17 production (ISS); membrane raft assembly (IMP); protein localization to membrane raft (ISS); protein transport into membrane raft (ISS); response to exogenous dsRNA (IMP); T cell antigen processing and presentation (ISS); T cell receptor signaling pathway (ISS); toll-like receptor 3 signaling pathway (IMP)
GO component: cytoplasm (IDA); endosome (IDA); extracellular vesicular exosome (IDA); membrane raft (IDA); plasma membrane (IDA); protein complex (IDA)
Domains: Raftlin family